# SHORT syndrome
KEGG disease H01370
Category: Congenital malformation

SHORT syndrome is a rare autosomal-dominant disorder characterized by short stature, hyperextensibility of joints, hernias, ocular depression, ophthalmic anomalies, teething delay, partial lipodystrophy, insulin resistance, and facial dysmorphic signs. Mutations in PIK3R1 cause this syndrome.

[Genes]
PIK3R1 (phosphoinositide-3-kinase regulatory subunit 1)

[Pathways]
PI3K-Akt signaling pathway (hsa04151)
B cell receptor signaling pathway (hsa04662)

[Networks]
TCR/BCR signaling (nt06537)

[Classification]
Human diseases in ICD-11 classification > 20 Developmental anomalies > Multiple developmental anomalies or syndromes > LD2F  Syndromes with multiple structural anomalies, without predominant body system involvement
Pathway-based classification of diseases > Immune system > nt06537  TCR/BCR signaling

[Cross-references]
ICD-11: LD2F.1Y
MeSH: C537327
OMIM: 269880

[References]
Chudasama KK et al. SHORT syndrome with partial lipodystrophy due to impaired phosphatidylinositol 3 kinase signaling. Am J Hum Genet 93:150-7 (2013) doi:10.1016/j.ajhg.2013.05.023
Dyment DA et al. Mutations in PIK3R1 cause SHORT syndrome. Am J Hum Genet 93:158-66 (2013) doi:10.1016/j.ajhg.2013.06.005
